srebp
Metabolism Regulation Maps. Organism: Homo sapiens.

Steps:
1. SCAP:SREBP2 [Endoplasmic Reticulum] + sterol [Endoplasmic Reticulum] + INSIG1/2 [Endoplasmic Reticulum] => SCAP:INSIG1/2:sterol:SREBP2 [Endoplasmic Reticulum]
2. SCAP:SREBP2 [Endoplasmic Reticulum] + Sar1 [Endoplasmic Reticulum] + Sec23:Sec24 [Endoplasmic Reticulum] => SCAP:Sec23:Sec24:Sar1:SREBP2 [Endoplasmic Reticulum]
3. SCAP:Sec23:Sec24:Sar1:SREBP2 [Endoplasmic Reticulum] => SCAP:Sec23:Sec24:Sar1:SREBP2 [COPII-coated vesicle]
4. SCAP:Sec23:Sec24:Sar1:SREBP2 [COPII-coated vesicle] => SCAP:SREBP2 [Golgi] + Sar1 + Sec23:Sec24
5. SCAP:SREBP2 [Golgi] => SREBP2 [Golgi] + SCAP [Golgi] (catalysed by S1P [Golgi])
6. SREBP2 [Golgi] => SREBP2 [Golgi] (catalysed by S2P [Golgi])
7. SREBP2 [Golgi] => SREBP2 [Nucleus] (stimulated by Importin-beta)
8. SREBP2 [Nucleus] stimulates Transcription of target genes [Nucleus]
9. Transcription of target genes [Nucleus] stimulates Cholesterol biosynthesis

Genes: SEC23A, SEC23B, SEC24A, SEC24B, SEC24C, SEC24D, SCAP, INSIG1, INSIG2, SREBF2, SAR1A, SAR1B, MBTPS1, MBTPS2, KPNB1

Small molecules and drugs: sterol

Outcomes and processes: Transcription of target genes, Cholesterol biosynthesis